Nsfl1c (MGI:MGI:3042273)
GO-CAM causal activity model. Organism: Mus musculus.

Annotated activities:
- Nsfl1c has protein binding; input Rabl2; occurs in testis [PMID 23055941]
- Nsfl1c has protein binding; input Vcp [PMID 14988733]